# cg2544 regulon

Organism: Corynebacterium glutamicum ATCC 13032
Source: CoryneRegNet 7

Activated targets (1):
- cg0350: site taaagtgtgacattt, experimental, PMID 25876601

Repressed targets (3):
Operon starting at cg2543
  - cg2540: experimental, PMID 25876601
  - cg2542: experimental, PMID 25876601
  - glcD (cg2543): experimental, PMID 25876601
